Drug group: Bocidelpar
KEGG drug group DG03197

Members:
* D12242  Bocidelpar (USAN)
* D12243  Bocidelpar sulfate (USAN)
